Glycolysis in Wigglesworthia glossinidia brevipalpis

Class: Carbohydrate degradation

Sub-pathway: D-glyceraldehyde 3-phosphate and glycerone phosphate from D-glucose
Step 2 of 4: Glucose-6-phosphate isomerase, gene pgi (WIGBR5980), UniProt Q8D1V8, EC 5.3.1.9
  alpha-D-glucose 6-phosphate = beta-D-fructose 6-phosphate [RHEA:11816]
  Location: Cytoplasm
  Function: Catalyzes the reversible isomerization of glucose-6-phosphate to fructose-6-phosphate.
  Evidence for the pathway: by sequence model

Sub-pathway: D-glyceraldehyde 3-phosphate from glycerone phosphate
Step 1 of 1: Triosephosphate isomerase, gene tpiA (WIGBR2740), UniProt Q8D2T0, EC 5.3.1.1
  D-glyceraldehyde 3-phosphate = dihydroxyacetone phosphate [RHEA:18585]
  Location: Cytoplasm
  Evidence for the pathway: by sequence model

Sub-pathway: pyruvate from D-glyceraldehyde 3-phosphate
Step 2 of 5: Phosphoglycerate kinase, gene pgk (WIGBR3050), UniProt Q8D2P9, EC 2.7.2.3
  (2R)-3-phosphoglycerate + ATP = (2R)-3-phospho-glyceroyl phosphate + ADP [RHEA:14801]
  Location: Cytoplasm
  Evidence for the pathway: by sequence model
Step 3 of 5: 2,3-bisphosphoglycerate-dependent phosphoglycerate mutase, gene gpmA (WIGBR2180), UniProt Q8D2Y4, EC 5.4.2.11
  (2R)-2-phosphoglycerate = (2R)-3-phosphoglycerate [RHEA:15901]
  Function: Catalyzes the interconversion of 2-phosphoglycerate and 3-phosphoglycerate.
  Evidence for the pathway: by sequence model
Step 4 of 5: Enolase, gene eno (WIGBR3530), UniProt Q8D2K1, EC 4.2.1.11
  (2R)-2-phosphoglycerate = phosphoenolpyruvate + H2O [RHEA:10164]
  Cofactors: Mg(2+)
  Location: Cytoplasm. Secreted. Cell surface
  Function: Catalyzes the reversible conversion of 2-phosphoglycerate (2-PG) into phosphoenolpyruvate (PEP). It is essential for the degradation of carbohydrates via glycolysis.
  Evidence for the pathway: by sequence model
